Heme A biosynthesis in Homo sapiens (Human)

Class: Porphyrin-containing compound metabolism

Sub-pathway: heme A from heme O
Step 1 of 1: Heme A synthase COX15, gene COX15, UniProt Q7KZN9, EC 1.17.99.9
  Fe(II)-heme o + 2 A + H2O => Fe(II)-heme a + 2 AH2 [RHEA:63388]
  Cofactors: heme b
  Location: Mitochondrion inner membrane; Multi-pass membrane protein
  Function: Catalyzes the second reaction in the biosynthesis of heme A, a prosthetic group of mitochondrial cytochrome c oxidase (CcO) (PubMed:12474143). Heme A is synthesized from heme B by two sequential enzymatic reactions catalyzed by heme O synthase (HOS) and heme A synthase (HAS). HAS catalyzes the conversion of heme O to heme A by two successive hydroxylations of the methyl group at C8, in a reaction that involves matrix ferredoxin and ferredoxin reductase. The first hydroxylation forms heme I, the second hydroxylation results in an unstable dihydroxymethyl group, which spontaneously dehydrates, resulting in the formyl group of heme A (By similarity).
  Evidence for the pathway: by similarity
